# Pol protein (gene pol, UniProt A8BDN6, BMDBP02432)

Organism: Bos taurus
Type: enzyme
General function: Replication, recombination and repair

## Associated metabolites
Zinc